Olfr178 (MGI:MGI:3030012)
GO-CAM causal activity model. Organism: Mus musculus.

Annotated activities:
- Or5k15 acts causally upstream of or within G protein-coupled receptor signaling pathway [PMID 14611657]
- Or5k15 acts causally upstream of or within sensory perception of smell [PMID 14611657]
- Or5k15 has olfactory receptor activity [PMID 14611657]
Other statements:
- Or5k15 (located in membrane) [PMID 14611657]